FAR2 (Fatty acyl-CoA reductase 2, Q96K12), Homo sapiens

Lipid metabolism enzyme curated in SwissLipids (SLP:000000209). Curated reactions: 1.

- 2 NADPH + 2 H+ + hexadecanoyl-CoA => 2 NADP+ + hexadecan-1-ol + CoA [RHEA:36316]